T-box(Thr) regulon
Bacillus amyloliquefaciens FZB42, RegPrecise 3

Biological process: Amino acid metabolism
Effector: Thr-tRNA
Regulator family: RF00230
Regulog: T-box(Thr) - Bacillales
Regulator type: RNA regulatory element
Size: 1 genes in 1 operons
Method: comparative genomics reconstruction; positions are relative to the first gene's start codon

Regulated operons:
Operon thrS
  Element: GCTACACGTATTGAT... at -299 (score 80.5)
  thrS (RBAM_025990): Threonyl-tRNA synthetase (EC 6.1.1.3)
